# ribosome-dependent ATPase
KEGG ortholog K13926
Symbol: rbbA

Functional classification:
  KEGG Orthology (KO) > Not Included in Pathway or Brite > Unclassified: genetic information processing > Translation

Genes in model organisms:
  Escherichia coli K-12 MG1655: rbbA
  Pseudomonas aeruginosa PAO1: PA5231

Cross-references:
  COG: COG0842 COG1131

References:
  Xu J et al. Molecular localization of a ribosome-dependent ATPase on Escherichia coli ribosomes. Nucleic Acids Res 34:1158-65 (2006) PMID:16495476
